Caption: Pyruvate overflow pathway through branched-chain amino acid metabolism. The metabolism of carbohydrates leads to the generation of pyruvate, which results in the generation of lactic acid, the major acidic end product responsible for tooth demineralization and caries formation. Pyruvate can be rerouted to the synthesis of branched-chain amino acids by the action of the ilv biosynthetic pathway. CcpA aids in the activation of ilv when cells are exposed to an acidic environment. Branched-chain amino acids, in turn, are important molecules for genetic regulation via their role as coeffectors for CodY transcriptional regulation. As branched-chain amino acid synthesis increases, CodY-dependent repression of the ilv genes also increases, resulting in repression of these gene transcripts when bcAAs are in excess.
Paper: The Streptococcus mutans Aminotransferase Encoded by ilvE Is Regulated by CodY and CcpA. Brendaliz Santiago, et al. J Bacteriol. 2013 Aug;195(16):3552-3562. PMC3754572, F9
Pathway figure: Pyruvate overflow pathway through branched-chain amino acid metabolism
